LVRN (Homo sapiens): relations recorded in Comparative Toxicogenomics Database

LVRN is affected by Arsenic [PMID 25304211]; N(alpha)-methyl-L-tryptophan [PMID 31054353]; arsenite(3-) [PMID 23974009]; benzo[a]pyrene [PMID 27901495]; cyclosporin A [PMID 20106945]; nickel atom [PMID 24768652, 25583101].